Pathway: CTP biosynthesis via de novo pathway
Organism: Streptococcus pyogenes serotype M3 (strain SSI-1)

Class: Pyrimidine metabolism

Sub-pathway: UDP from UMP (UMPK route)
Step 1 of 1: Uridylate kinase, gene pyrH (SPs1531), UniProt P0DD73, EC 2.7.4.22
  UMP + ATP = UDP + ADP [RHEA:24400]
  Regulation: Allosterically activated by GTP. Inhibited by UTP.
  Location: Cytoplasm
  Function: Catalyzes the reversible phosphorylation of UMP to UDP.
  Evidence for the pathway: by sequence model

Sub-pathway: CTP from UDP
Step 2 of 2: CTP synthase, gene pyrG (SPs0234), UniProt P0DD71, EC 6.3.4.2
  UTP + L-glutamine + ATP + H2O = CTP + L-glutamate + ADP + phosphate + 2 H(+) [RHEA:26426]
  L-glutamine + H2O = L-glutamate + NH4(+) [RHEA:15889]
  UTP + NH4(+) + ATP = CTP + ADP + phosphate + 2 H(+) [RHEA:16597]
  Regulation: Allosterically activated by GTP, when glutamine is the substrate; GTP has no effect on the reaction when ammonia is the substrate. The allosteric effector GTP functions by stabilizing the protein conformation that binds the tetrahedral intermediate(s) formed during glutamine hydrolysis. Inhibited by the product CTP, via allosteric rather than competitive inhibition.
  Evidence for the pathway: by sequence model
